Pathway: L-isoleucine biosynthesis
Organism: Burkholderia pseudomallei (strain 668)

Class: Amino-acid biosynthesis

Sub-pathway: L-isoleucine from 2-oxobutanoate
Step 2 of 4: Ketol-acid reductoisomerase (NADP(+)), gene ilvC (BURPS668_1276), UniProt A3N7K4, EC 1.1.1.86
  (2R)-2,3-dihydroxy-3-methylbutanoate + NADP(+) = (2S)-2-acetolactate + NADPH + H(+) [RHEA:22068]
  (2R,3R)-2,3-dihydroxy-3-methylpentanoate + NADP(+) = (S)-2-ethyl-2-hydroxy-3-oxobutanoate + NADPH + H(+) [RHEA:13493]
  Cofactors: Mg(2+)
  Function: Involved in the biosynthesis of branched-chain amino acids (BCAA). Catalyzes an alkyl-migration followed by a ketol-acid reduction of (S)-2-acetolactate (S2AL) to yield (R)-2,3-dihydroxy-isovalerate. In the isomerase reaction, S2AL is rearranged via a Mg-dependent methyl migration to produce 3-hydroxy-3-methyl-2-ketobutyrate (HMKB). In the reductase reaction, this 2-ketoacid undergoes a metal-dependent reduction by NADPH to yield (R)-2,3-dihydroxy-isovalerate.
  Evidence for the pathway: by sequence model
Step 3 of 4: Dihydroxy-acid dehydratase, gene ilvD (BURPS668_1020), UniProt A3N6U9, EC 4.2.1.9
  (2R)-2,3-dihydroxy-3-methylbutanoate => 3-methyl-2-oxobutanoate + H2O [RHEA:24809]
  (2R,3R)-2,3-dihydroxy-3-methylpentanoate => (S)-3-methyl-2-oxopentanoate + H2O [RHEA:27694]
  Cofactors: [2Fe-2S] cluster, Mg(2+)
  Evidence for the pathway: by sequence model
